Caption: GABA biosynthesis pathways. SSA: succinic acid semialdehyde, Succ: succinic acid, Acetyl-CoA: acetyl coenzyme A, Citrate: citric acid, α-KG: α-ketoglutaric acid, Succ-CoA: succinyl-coenzyme A, P5C: e,Δ1-pyrroline-5-carboxylic acid, Pro: proline, Asp: aspartic acid, Arg: arginine, Orn: ornithine, Put: putrescine, PAO: polyamine oxidase, Spd: spermidine, Spm: spermine, SPDS: spermidine synthase, ABAL: 4-aminobutyraldehyde, TCA: tricarboxylic acid cycle
Paper: Enrofloxacin exposure enhances GABA synthesis via PI3K/Akt signaling pathway in crucian carp brain. Jiming Ruan, et al. Sci Rep. 2025;15(NA). PMC12216971, F3
Pathway figure: GABA biosynthesis pathways
